A compound

[Properties]
- Formula: (C6H10O5)n

[Reactions]
- UDP-glucose + this compound <=> UDP + this compound (R00292, EC 2.4.1.11, 2.4.1.242)
- this compound + Orthophosphate <=> this compound + D-Glucose 1-phosphate (R01821, EC 2.4.1.1)
- Sucrose + this compound <=> D-Fructose + this compound (R01823, EC 2.4.1.4)
- Starch + H2O <=> this compound + alpha-D-Glucose (R02109, EC 3.2.1.33)
- this compound <=> Starch (R02110, EC 2.4.1.18)
- Starch + Orthophosphate <=> this compound + D-Glucose 1-phosphate (R02111, EC 2.4.1.1)
- Dextran + this compound <=> Dextran + this compound (R02121, EC 2.4.1.2)
- ADP-glucose + this compound <=> ADP + this compound (R02421, EC 2.4.1.21, 2.4.1.242)
- this compound + n D-Glucose <=> n Maltose (R05196, EC 2.4.1.25)
- NDP-glucose + this compound <=> NDP + this compound (R07261, EC 2.4.1.242)
- alpha-Maltose 1-phosphate + Amylose(n) <=> Orthophosphate + Amylose(n+2) (R09994, EC 2.4.99.16)

[Pathways]
- Starch and sucrose metabolism (map00500)
- Metabolic pathways (map01100)
- Biosynthesis of secondary metabolites (map01110)

[Modules]
- Trehalose biosynthesis, D-glucose-1P => trehalose (M00565)
- Glycogen biosynthesis, glucose-1P => glycogen/starch (M00854)

Name of this compound: Amylose
KEGG compound C00718
Also called: Amylose chain; (1,4-alpha-D-Glucosyl)n; (1,4-alpha-D-Glucosyl)n+1; (1,4-alpha-D-Glucosyl)n-1; 4-{(1,4)-alpha-D-Glucosyl}(n-1)-D-glucose; 1,4-alpha-D-Glucan

[Comment]
- Same as: G10495

[Cross-references]
- CAS: 9005-82-7
- PubChem: 3984
- ChEBI: 28102
- J-GLOBAL: J209.104F
